Phospholipid metabolism in Mus musculus (Mouse)

Class: Phospholipid metabolism

Member: 1-acylglycerol-3-phosphate O-acyltransferase Pnpla3, gene Pnpla3, UniProt Q91WW7, EC 2.3.1.51, 3.1.1.4, 3.1.1.3
  a 1-acyl-sn-glycero-3-phosphate + an acyl-CoA = a 1,2-diacyl-sn-glycero-3-phosphate + CoA [RHEA:19709] PMID:22560221
  a triacylglycerol + H2O = a diacylglycerol + a fatty acid + H(+) [RHEA:12044] PMID:22560221
  a 1-acylglycerol + a 1,3-diacylglycerol = a triacylglycerol + glycerol [RHEA:44440]
  a 1-acylglycerol + a 1,2-diacylglycerol = a triacylglycerol + glycerol [RHEA:44436]
  2 a 1-acylglycerol = a 1,2-diacylglycerol + glycerol [RHEA:44432]
  1-(9Z-octadecenoyl)-sn-glycero-3-phosphate + (9Z)-octadecenoyl-CoA => 1,2-di-(9Z-octadecenoyl)-sn-glycero-3-phosphate + CoA [RHEA:37131] PMID:22560221
  1-(9Z-octadecenoyl)-sn-glycero-3-phosphate + hexadecanoyl-CoA => 1-(9Z)-octadecenoyl-2-hexadecanoyl-sn-glycero-3-phosphate + CoA [RHEA:37143] PMID:22560221
  1-(9Z-octadecenoyl)-sn-glycero-3-phosphate + (9Z,12Z)-octadecadienoyl-CoA => 1-(9Z)-octadecenoyl-2-(9Z,12Z)-octadecadienoyl-sn-glycero-3-phosphate + CoA [RHEA:37159] PMID:22560221
  1-(9Z-octadecenoyl)-sn-glycero-3-phosphate + (5Z,8Z,11Z,14Z)-eicosatetraenoyl-CoA => 1-(9Z)-octadecenoyl-2-(5Z,8Z,11Z,14Z)-eicosatetraenoyl-sn-glycero-3-phosphate + CoA [RHEA:37443] PMID:22560221
  2 1-(9Z-octadecenoyl)-glycerol => 1,2-di-(9Z-octadecenoyl)-glycerol + glycerol [RHEA:38323]
  1-(9Z-octadecenoyl)-glycerol + 1,2-di-(9Z-octadecenoyl)-glycerol => 1,2,3-tri-(9Z-octadecenoyl)-glycerol + glycerol [RHEA:38327]
  1-(9Z-octadecenoyl)-glycerol + 1,3-di-(9Z-octadecenoyl)-glycerol => 1,2,3-tri-(9Z-octadecenoyl)-glycerol + glycerol [RHEA:38331]
  1,2,3-tri-(9Z-octadecenoyl)-glycerol + H2O => 1,3-di-(9Z-octadecenoyl)-glycerol + (9Z)-octadecenoate + H(+) [RHEA:38387]
  a 1,2-diacyl-sn-glycero-3-phosphocholine + H2O => a 1-acyl-sn-glycero-3-phosphocholine + a fatty acid + H(+) [RHEA:15801]
  Location: Membrane; Single-pass membrane protein. Lipid droplet
  Function: Specifically catalyzes coenzyme A (CoA)-dependent acylation of 1-acyl-sn-glycerol 3-phosphate (2-lysophosphatidic acid/LPA) to generate phosphatidic acid (PA), an important metabolic intermediate and precursor for both triglycerides and glycerophospholipids. Does not esterify other lysophospholipids. Acyl donors are long chain (at least C16) fatty acyl-CoAs: arachidonoyl-CoA, linoleoyl-CoA, oleoyl-CoA and at a lesser extent palmitoyl-CoA (PubMed:22560221). Additionally possesses low triacylglycerol lipase and CoA-independent acylglycerol transacylase activities and thus may play a role in acyl-chain remodeling of triglycerides (By similarity). In vitro may express hydrolytic activity against glycerolipids triacylglycerol, diacylglycerol and monoacylglycerol, with a strong preference for oleic acid as the acyl moiety (By similarity). However, the triacylglycerol hydrolase activity is controversial and may be very low (PubMed:22560221). Possesses phospholipase A2 activity (By similarity).
  Evidence for the pathway: experimental (PMID:22560221)
Member: Calcium-independent phospholipase A2-gamma, gene Pnpla8, UniProt Q8K1N1, EC 3.1.1.-, 3.1.1.5
  a 1,2-diacyl-sn-glycero-3-phosphocholine + H2O => a 1-acyl-sn-glycero-3-phosphocholine + a fatty acid + H(+) [RHEA:15801]
  a 1,2-diacyl-sn-glycero-3-phosphocholine + H2O => a 2-acyl-sn-glycero-3-phosphocholine + a fatty acid + H(+) [RHEA:18689] PMID:17923475
  a 1,2-diacyl-sn-glycero-3-phosphoethanolamine + H2O => a 1-acyl-sn-glycero-3-phosphoethanolamine + a fatty acid + H(+) [RHEA:44604]
  a 1-O-(1Z-alkenyl)-2-acyl-sn-glycero-3-phosphocholine + H2O => a 1-O-(1Z-alkenyl)-sn-glycero-3-phosphocholine + a fatty acid + H(+) [RHEA:44068]
  a 1-acyl-sn-glycero-3-phosphocholine + H2O => sn-glycerol 3-phosphocholine + a fatty acid + H(+) [RHEA:15177]
  1-hexadecanoyl-2-(5Z,8Z,11Z,14Z-eicosatetraenoyl)-sn-glycero-3-phosphocholine + H2O => 2-(5Z,8Z,11Z,14Z)-eicosatetraenoyl-sn-glycero-3-phosphocholine + hexadecanoate + H(+) [RHEA:40571] PMID:17923475
  1-acyl-2-(9Z,12Z)-octadecadienoyl-sn-glycero-3-phosphocholine + H2O => a 1-acyl-sn-glycero-3-phosphocholine + (9Z,12Z)-octadecadienoate + H(+) [RHEA:40643]
  1-acyl-2-(5Z,8Z,11Z,14Z-eicosatetraenoyl)-sn-glycero-3-phosphocholine + H2O => a 1-acyl-sn-glycero-3-phosphocholine + (5Z,8Z,11Z,14Z)-eicosatetraenoate + H(+) [RHEA:40651]
  1-hexadecanoyl-2-(5Z,8Z,11Z,14Z-eicosatetraenoyl)-sn-glycero-3-phosphocholine + H2O => 1-hexadecanoyl-sn-glycero-3-phosphocholine + (5Z,8Z,11Z,14Z)-eicosatetraenoate + H(+) [RHEA:40427]
  1-octadecanoyl-2-(9Z-octadecenoyl)-sn-glycero-3-phosphocholine + H2O => 1-octadecanoyl-sn-glycero-3-phosphocholine + (9Z)-octadecenoate + H(+) [RHEA:40819]
  1-hexadecanoyl-2-(9Z-octadecenoyl)-sn-glycero-3-phosphocholine + H2O => 1-hexadecanoyl-sn-glycero-3-phosphocholine + (9Z)-octadecenoate + H(+) [RHEA:38779]
  1-hexadecanoyl-2-(9Z,12Z-octadecadienoyl)-sn-glycero-3-phosphocholine + H2O => (9Z,12Z)-octadecadienoate + 1-hexadecanoyl-sn-glycero-3-phosphocholine + H(+) [RHEA:40811]
  1-acyl-2-(9Z,12Z)-octadecadienoyl-sn-glycero-3-phosphoethanolamine + H2O => a 1-acyl-sn-glycero-3-phosphoethanolamine + (9Z,12Z)-octadecadienoate + H(+) [RHEA:40639]
  1-acyl-2-(5Z,8Z,11Z,14Z)-eicosatetraenoyl-sn-glycero-3-phosphoethanolamine + H2O => a 1-acyl-sn-glycero-3-phosphoethanolamine + (5Z,8Z,11Z,14Z)-eicosatetraenoate + H(+) [RHEA:40647]
  1-hexadecanoyl-2-(5Z,8Z,11Z,14Z-eicosatetraenoyl)-sn-glycero-3-phosphoethanolamine + H2O => 1-hexadecanoyl-sn-glycero-3-phosphoethanolamine + (5Z,8Z,11Z,14Z)-eicosatetraenoate + H(+) [RHEA:40431]
  1-octadecanoyl-2-(9Z-octadecenoyl)-sn-glycero-3-phosphocholine + H2O => 2-(9Z-octadecenoyl)-sn-glycero-3-phosphocholine + octadecanoate + H(+) [RHEA:40823]
  1-hexadecanoyl-2-(4Z,7Z,10Z,13Z,16Z,19Z-docosahexaenoyl)-sn-glycero-3-phosphocholine + H2O => 2-(4Z,7Z,10Z,13Z,16Z,19Z-docosahexaenoyl)-sn-glycero-3-phosphocholine + hexadecanoate + H(+) [RHEA:41063]
  1-O-(1Z)-hexadecenyl-2 (5Z,8Z,11Z,14Z)-eicosatetraenoyl-sn-glycero-3-phosphocholine + H2O => 1-(1Z-hexadecenyl)-sn-glycero-3-phosphocholine + (5Z,8Z,11Z,14Z)-eicosatetraenoate + H(+) [RHEA:40579]
  1-O-(1Z-hexadecenyl)-2-(9Z-octadecenoyl)-sn-glycero-3-phosphocholine + H2O => 1-(1Z-hexadecenyl)-sn-glycero-3-phosphocholine + (9Z)-octadecenoate + H(+) [RHEA:67156]
  1-hexadecanoyl-sn-glycero-3-phosphocholine + H2O => sn-glycerol 3-phosphocholine + hexadecanoate + H(+) [RHEA:40435]
  1',3'-bis-[1,2-di-(9Z,12Z-octadecadienoyl)-sn-glycero-3-phospho]-glycerol + H2O => 1'-[1,2-di-(9Z,12Z-octadecadienoyl)-sn-glycero-3-phospho]-3'-[1-(9Z,12Z-octadecadienoyl)-sn-glycero-3-phospho]-glycerol + (9Z,12Z)-octadecadienoate + H(+) [RHEA:52812] PMID:28442572
  1'-[1-acyl-2-(9-hydroxy-(10E,12Z)-octadecadienoyl)-sn-glycero-3-phospho]-3'-[1,2-diacyl-sn-glycero-3-phospho]-glycerol + H2O => 9-hydroxy-(10E,12Z)-octadecadienoate + 1'-[1,2-diacyl-sn-glycero-3-phospho],3'-[1-acyl-sn-glycero-3-phospho]-glycerol + H(+) [RHEA:67272] PMID:28442572
  Regulation: Calcium-independent phospholipase.
  Location: Endoplasmic reticulum membrane; Single-pass membrane protein. Mitochondrion membrane; Single-pass membrane protein. Peroxisome membrane; Single-pass membrane protein
  Function: Calcium-independent and membrane-bound phospholipase, that catalyzes the esterolytic cleavage of fatty acids from glycerophospholipids to yield free fatty acids and lysophospholipids, hence regulating membrane physical properties and the release of lipid second messengers and growth factors (PubMed:17923475, PubMed:28442572). Hydrolyzes phosphatidylethanolamine, phosphatidylcholine and probably phosphatidylinositol with a possible preference for the former. Also has a broad substrate specificity in terms of fatty acid moieties, hydrolyzing saturated and mono-unsaturated fatty acids at nearly equal rates from either the sn-1 or sn-2 position in diacyl phosphatidylcholine. However, has a weak activity toward polyunsaturated fatty acids at the sn-2 position, and thereby favors the production of 2-arachidonoyl lysophosphatidylcholine, a key branch point metabolite in eicosanoid signaling. On the other hand, can produce arachidonic acid from the sn-1 position of diacyl phospholipid and from the sn-2 position of arachidonate-containing plasmalogen substrates. Therefore, plays an important role in the mobilization of arachidonic acid in response to cellular stimuli and the generation of lipid second messengers. Can also hydrolyze lysophosphatidylcholine (By similarity). In the mitochondrial compartment, catalyzes the hydrolysis and release of oxidized aliphatic chains from cardiolipin and integrates mitochondrial bioenergetics and signaling. It is essential for maintaining efficient bioenergetic mitochondrial function through tailoring mitochondrial membrane lipid metabolism and composition (PubMed:17923475, PubMed:28442572).
  Evidence for the pathway: experimental (PMID:17923475, PMID:28442572)
Member: Sphingomyelin synthase-related protein 1, gene Samd8, UniProt Q9DA37, EC 2.7.8.-, 3.1.4.62
  a 1,2-diacyl-sn-glycero-3-phosphoethanolamine + H2O => phosphoethanolamine + a 1,2-diacyl-sn-glycerol + H(+) [RHEA:78951] PMID:40998032
  an N-acylsphing-4-enine + a 1,2-diacyl-sn-glycero-3-phosphoethanolamine => an N-acylsphing-4-enine 1-phosphoethanolamine + a 1,2-diacyl-sn-glycerol [RHEA:36079] PMID:25605874
  an N-acylsphinganine + a 1,2-diacyl-sn-glycero-3-phosphoethanolamine => an N-acylsphinganine-1-phosphoethanolamine + a 1,2-diacyl-sn-glycerol [RHEA:42136]
  an N-acyl-(4R)-4-hydroxysphinganine + a 1,2-diacyl-sn-glycero-3-phosphoethanolamine => an N-acyl-(4R)-4-hydroxysphinganine-1-phosphoethanolamine + a 1,2-diacyl-sn-glycerol [RHEA:42148]
  N-hexadecanoylsphinganine + a 1,2-diacyl-sn-glycero-3-phosphoethanolamine => N-hexadecanoyl-sphinganine-1-phosphoethanolamine + a 1,2-diacyl-sn-glycerol [RHEA:42128]
  N-hexadecanoyl-(4R)-hydroxysphinganine + a 1,2-diacyl-sn-glycero-3-phosphoethanolamine => N-hexadecanoyl-(4R)-hydroxysphinganine-1-phosphoethanolamine + a 1,2-diacyl-sn-glycerol [RHEA:42144]
  Location: Endoplasmic reticulum membrane; Multi-pass membrane protein
  Evidence for the pathway: curator inference (PMID:40998032)
Member: Tafazzin, gene Tafazzin, UniProt Q91WF0, EC 2.3.1.-
  a 1-acyl-sn-glycero-3-phosphate + a 1,2-diacyl-sn-glycero-3-phospho-(1'-sn-glycerol) <=> 1-acyl-sn-glycero-3-phospho-(1'-sn-glycerol) + a 1,2-diacyl-sn-glycero-3-phosphate [RHEA:67748]
  1-hexadecanoyl-2-(9Z,12Z-octadecadienoyl)-sn-glycero-3-phospho-(1'-sn-glycerol) + 1-(9Z-octadecenoyl)-sn-glycero-3-phosphate <=> 1-(9Z)-octadecenoyl-2-(9Z,12Z)-octadecadienoyl-sn-glycero-3-phosphate + 1-hexadecanoyl-sn-glycero-3-phospho-(1'-sn-glycerol) [RHEA:67752]
  1'-[1,2-diacyl-sn-glycero-3-phospho],3'-[1-acyl-sn-glycero-3-phospho]-glycerol + a 1,2-diacyl-sn-glycero-3-phosphocholine <=> a cardiolipin + a 1-acyl-sn-glycero-3-phosphocholine [RHEA:33731]
  1-hexadecanoyl-2-(9Z,12Z-octadecadienoyl)-sn-glycero-3-phosphocholine + 1-hexadecanoyl-sn-glycero-3-phosphocholine <=> 2-(9Z,12Z-octadecadienoyl)-sn-glycero-3-phosphocholine + 1,2-dihexadecanoyl-sn-glycero-3-phosphocholine [RHEA:68988]
  1,2-di-(9Z-octadecenoyl)-sn-glycero-3-phosphocholine + 1-hexadecanoyl-sn-glycero-3-phosphocholine <=> 1-hexadecanoyl-2-(9Z-octadecenoyl)-sn-glycero-3-phosphocholine + 1-(9Z-octadecenoyl)-sn-glycero-3-phosphocholine [RHEA:43816]
  Location: Mitochondrion outer membrane; Peripheral membrane protein; Intermembrane side. Mitochondrion inner membrane; Peripheral membrane protein; Intermembrane side
  Evidence for the pathway: by similarity
